L-isoleucine biosynthesis in Parasynechococcus marenigrum (strain WH8102)

Class: Amino-acid biosynthesis

Sub-pathway: L-isoleucine from 2-oxobutanoate
Step 1 of 4: Acetolactate synthase large subunit, gene ilvB (SYNW1746), UniProt Q7U5G1, EC 2.2.1.6
  2 pyruvate + H(+) = (2S)-2-acetolactate + CO2 [RHEA:25249]
  Cofactors: Mg(2+), thiamine diphosphate
Step 2 of 4: Ketol-acid reductoisomerase (NADP(+)), gene ilvC (SYNW1650), UniProt Q7U5Q1, EC 1.1.1.86
  (2R)-2,3-dihydroxy-3-methylbutanoate + NADP(+) = (2S)-2-acetolactate + NADPH + H(+) [RHEA:22068]
  (2R,3R)-2,3-dihydroxy-3-methylpentanoate + NADP(+) = (S)-2-ethyl-2-hydroxy-3-oxobutanoate + NADPH + H(+) [RHEA:13493]
  Cofactors: Mg(2+)
  Evidence for the pathway: by sequence model
Step 3 of 4: Dihydroxy-acid dehydratase, gene ilvD (SYNW1123), UniProt Q7U763, EC 4.2.1.9
  (2R)-2,3-dihydroxy-3-methylbutanoate => 3-methyl-2-oxobutanoate + H2O [RHEA:24809]
  (2R,3R)-2,3-dihydroxy-3-methylpentanoate => (S)-3-methyl-2-oxopentanoate + H2O [RHEA:27694]
  Cofactors: [2Fe-2S] cluster, Mg(2+)
  Evidence for the pathway: by sequence model
